Category: Lung cancer cells (part 1 of 2)
Organism: Homo sapiens
Source: Vesiclepedia, tissue

Members (5362):
1. 2, A2ML1, AACS, AAGAB, AAMDC, AAMP, AARS1, AASDHPPT, AATF, ABCA1, ABCA13, ABCA2, ABCB1, ABCB11, ABCB6, ABCB8, ABCC1, ABCC11, ABCC12, ABCC2, ABCC3, ABCC4, ABCC5, ABCD1, ABCD3, ABCE1, ABCF1, ABCF2, ABCG1, ABCG2, ABCG4, ABHD10, ABHD11, ABHD14A, ABHD14B, ABHD17B, ABHD17C, ABI1, ABI2, ABI3, ABLIM3, ABR, ABRACL, ABRAXAS2, ABTB3, ACAA1, ACAA2, ACACA, ACACB, ACAD9
2. ACADM, ACADS, ACADSB, ACADVL, ACAN, ACAP1, ACAT1, ACAT2, ACBD3, ACBD5, ACBD6, ACBD7, ACE, ACE2, ACKR3, ACLY, ACO1, ACO2, ACOT13, ACOT7, ACOT9, ACOX1, ACOX3, ACP1, ACP2, ACP3, ACP5, ACSL1, ACSL3, ACSL5, ACSS2, ACTA1, ACTB, ACTBL2, ACTC1, ACTG1, ACTL6A, ACTL8, ACTN1, ACTN2, ACTN4, ACTR10, ACTR1A, ACTR1B, ACTR3, ACVR1, ACVR2A, ACY1, ACYP1, ACYP2
3. ADA, ADAM10, ADAM12, ADAM15, ADAM17, ADAM18, ADAM21, ADAM9, ADAMTS1, ADAMTS13, ADAMTS15, ADAMTS16, ADAMTS19, ADAMTS2, ADAMTS4, ADAMTS7, ADAMTSL3, ADAMTSL4, ADAMTSL5, ADAR, ADAT1, ADCY3, ADCY6, ADCY7, ADCY9, ADD1, ADD3, ADGRE2, ADGRE5, ADGRF1, ADGRF5, ADGRG1, ADGRG2, ADGRG6, ADGRL2, ADH5, ADH6, ADI1, ADIPOR1, ADISSP, ADK, ADPGK, ADRA1D, ADRA2A, ADRB2, ADRM1, ADSL, ADSS2, AEBP1, AFF4
4. AFG2A, AFG2B, AFG3L2, AGA, AGFG1, AGK, AGL, AGO2, AGPAT5, AGPS, AGR2, AGR3, AGRN, AGTRAP, AHCY, AHCYL2, AHNAK, AHR, AHSA1, AHSG, AIDA, AIF1, AIF1L, AIFM1, AIFM2, AIMP1, AIMP2, AIP, AIRIM, AJUBA, AK1, AK2, AK3, AK4, AKAP1, AKAP11, AKAP12, AKAP14, AKAP9, AKIRIN2, AKR1A1, AKR1B1, AKR1B10, AKR1C1, AKR1C2, AKR1C3, AKR1D1, AKR7A2, AKR7L, AKT1
5. AKT1S1, AKT2, ALAD, ALCAM, ALDH16A1, ALDH18A1, ALDH1A1, ALDH1A2, ALDH1A3, ALDH1B1, ALDH1L1, ALDH2, ALDH3A1, ALDH3A2, ALDH3B1, ALDH5A1, ALDH7A1, ALDH8A1, ALDH9A1, ALDOC, ALG1, ALG13, ALG14, ALG2, ALG3, ALG5, ALK, ALKBH5, ALPG, ALPK3, AMACR, AMDHD2, AMIGO2, AMMECR1, AMPD2, ANAPC1, ANAPC10, ANAPC16, ANAPC2, ANAPC4, ANAPC5, ANAPC7, ANG, ANGPT1, ANGPTL2, ANGPTL4, ANK1, ANK3, ANKFY1, ANKH
6. ANKRD12, ANKRD18A, ANKRD22, ANKRD27, ANKRD28, ANKRD36, ANKRD44, ANKUB1, ANKZF1, ANLN, ANO1, ANO10, ANO6, ANP32B, ANP32E, ANPEP, ANTXR1, ANTXR2, ANXA1, ANXA11, ANXA13, ANXA2, ANXA4, ANXA5, ANXA6, ANXA7, ANXA8, ANXA8L1, AOX1, AP1B1, AP1G1, AP1M1, AP1M2, AP1S1, AP1S2, AP1S3, AP2M1, AP2S1, AP3B1, AP3D1, AP3M1, AP3S1, AP3S2, AP5B1, APBB1IP, APC, APEH, APEX1, APH1A, API5
7. APIP, APMAP, APOA1, APOB, APOC1, APOC2, APOC3, APOD, APOL2, APOM, APOO, APOOL, APP, APPL1, APRT, AQR, ARAP1, ARCN1, AREG, ARF1, ARF4, ARF5, ARF6, ARFGAP1, ARFGEF1, ARFGEF2, ARFGEF3, ARFIP1, ARFIP2, ARFRP1, ARG1, ARHGAP1, ARHGAP12, ARHGAP15, ARHGAP17, ARHGAP18, ARHGAP21, ARHGAP26, ARHGAP27, ARHGAP29, ARHGAP32, ARHGAP35, ARHGAP39, ARHGAP45, ARHGAP5, ARHGDIA, ARHGDIB, ARHGEF1, ARHGEF10, ARHGEF10L
8. ARHGEF12, ARHGEF16, ARHGEF17, ARHGEF18, ARHGEF2, ARHGEF39, ARHGEF40, ARHGEF6, ARHGEF7, ARID1A, ARID5A, ARL1, ARL13B, ARL15, ARL2BP, ARL3, ARL4A, ARL4C, ARL6, ARL6IP5, ARL8B, ARMC6, ARMC8, ARMC9, ARPC1A, ARPC1B, ARPC2, ARPC3, ARPC4, ARPC5, ARPC5L, ARRB1, ARRDC1, ARSA, ARSH, ARSI, ARVCF, ASAH1, ASF1A, ASF1B, ASH2L, ASIC4, ASL, ASMTL, ASNS, ASPH, ASPM, ASPSCR1, ASRGL1, ASS1
9. ASXL3, ATAD3A, ATAD3B, ATG3, ATG4B, ATG7, ATL1, ATL3, ATM, ATOH7, ATOX1, ATP10A, ATP11A, ATP11C, ATP12A, ATP13A1, ATP13A3, ATP1A1, ATP1A2, ATP1A3, ATP1A4, ATP1B1, ATP1B3, ATP2A2, ATP2A3, ATP2B1, ATP2B2, ATP2B3, ATP2B4, ATP2C1, ATP4B, ATP5F1A, ATP5F1B, ATP5F1C, ATP5F1D, ATP5MC1, ATP5ME, ATP5MF, ATP5MG, ATP5MK, ATP5PB, ATP5PD, ATP5PO, ATP6AP1, ATP6AP2, ATP6V0A1, ATP6V0A2, ATP6V0C, ATP6V0D1, ATP6V0D2
10. ATP6V1A, ATP6V1B1, ATP6V1B2, ATP6V1C1, ATP6V1D, ATP6V1E1, ATP6V1F, ATP6V1G1, ATP6V1H, ATP7A, ATP8B1, ATP8B2, ATP8B4, ATP9A, ATP9B, ATR, ATRN, ATRX, ATXN10, ATXN2L, ATXN7L3B, AUP1, AURKA, AURKB, AVL9, AXL, AZGP1, AZU1, B2M, B3GALNT1, B3GALT5, B3GALT6, B3GAT3, B3GNT2, B4GALT1, B4GALT3, B4GALT4, B4GAT1, BABAM1, BACE2, BAG2, BAG3, BAG5, BAIAP2, BAIAP2L1, BANF1, BASP1, BAZ1A, BAZ1B, BCAM
11. BCAP31, BCAS2, BCAT1, BCCIP, BCL10, BCL2, BCL2L1, BCL2L13, BCLAF1, BCS1L, BDH1, BDH2, BDKRB2, BEST4, BET1, BET1L, BGN, BHLHA15, BHMT2, BID, BIN1, BIRC5, BIRC6, BLM, BLMH, BLOC1S1, BLOC1S4, BLOC1S6, BLTP1, BLVRA, BLVRB, BMP1, BMP2, BMP2K, BMP4, BMP6, BMP7, BMPR1A, BMPR2, BMX, BNIP2, BNIPL, BOD1L1, BOLA2, BOP1, BPGM, BPI, BPIFA1, BPIFB1, BPNT1
12. BPNT2, BPTF, BRAT1, BRCC3, BRD10, BRD4, BRI3, BRI3BP, BRIX1, BRK1, BROX, BRWD3, BSG, BSN, BST1, BST2, BTAF1, BTF3, BTF3L4, BTK, BTN2A1, BTN3A2, BUB3, BUD23, BUD31, BYSL, BZW1, BZW2, C10orf67, C11orf54, C11orf68, C12orf57, C17orf75, C1QBP, C1QL1, C1QTNF1, C1QTNF5, C1S, C1orf21, C1orf226, C1orf50, C21orf58, C2CD5, C2orf72, C2orf88, C3, C3orf49, C4B, C4BPA, C4orf17
13. C5, C6, C8B, C8orf82, CA13, CA14, CA2, CA9, CAB39, CAB39L, CABYR, CACNA1E, CACNA2D1, CACNA2D2, CACYBP, CAD, CADM1, CADM4, CALB2, CALCA, CALCB, CALD1, CALHM2, CALHM4, CALHM5, CALM1, CALM2, CALML3, CALML5, CALR, CALU, CAMK2B, CAMK2D, CAMK2G, CAND1, CANT1, CANX, CAP1, CAP2, CAPG, CAPN1, CAPN2, CAPN5, CAPN6, CAPN7, CAPN9, CAPNS1, CAPRIN1, CAPS, CAPZA1
14. CAPZA2, CAPZB, CARD16, CARHSP1, CARM1, CARMIL1, CARMIL2, CARS1, CARS2, CASK, CASP1, CASP14, CASP3, CASP4, CASP6, CASP7, CASP8, CASR, CAST, CAT, CATSPERD, CAV1, CAV2, CAVIN1, CAVIN2, CAVIN3, CBFB, CBR1, CBR3, CBS, CBX1, CBX3, CBX5, CBY1, CC2D1A, CC2D1B, CCAR1, CCAR2, CCBE1, CCDC124, CCDC127, CCDC134, CCDC169, CCDC25, CCDC30, CCDC47, CCDC50, CCDC6, CCDC7, CCDC73
15. CCDC80, CCDC88A, CCL5, CCM2, CCN1, CCN2, CCN3, CCN4, CCN5, CCNB1, CCND2, CCNY, CCNYL1, CCR1, CCRL2, CCS, CCT3, CCT5, CCT6A, CCT7, CCT8, CCZ1B, CD109, CD14, CD151, CD1B, CD1C, CD22, CD274, CD276, CD2AP, CD320, CD33, CD36, CD37, CD38, CD3D, CD3E, CD4, CD40, CD46, CD47, CD53, CD58, CD6, CD63, CD7, CD74, CD81, CD82
16. CD83, CD8A, CD9, CDA, CDC123, CDC16, CDC23, CDC27, CDC37, CDC42, CDC42BPA, CDC42BPB, CDC42SE1, CDC45, CDC5L, CDC73, CDCA3, CDCA8, CDCP1, CDH13, CDH17, CDH2, CDH3, CDH5, CDH6, CDIPT, CDK1, CDK10, CDK2, CDK5, CDK5RAP3, CDK6, CDK9, CDKN2A, CDKN2AIPNL, CDKN2C, CDO1, CDS2, CDSN, CDV3, CEACAM1, CEACAM5, CEACAM6, CEACAM7, CEACAM8, CEBPZ, CELF1, CELF2, CELSR1, CELSR2
17. CEMIP, CEMIP2, CENPE, CENPF, CENPK, CEP164, CEP170, CEP41, CEP55, CEP89, CES1, CES2, CES5A, CFAP20, CFAP45, CFAP54, CFD, CFH, CFI, CFL1, CFL2, CGB1, CHAC2, CHAF1B, CHAMP1, CHCHD2, CHCHD3, CHD1, CHD4, CHD5, CHD6, CHERP, CHGA, CHGB, CHID1, CHKA, CHLSN, CHMP1A, CHMP1B, CHMP2A, CHMP2B, CHMP4A, CHMP4B, CHMP4C, CHMP5, CHMP6, CHN2, CHORDC1, CHP1, CHRDL1
18. CHRFAM7A, CHST11, CHST14, CHSY3, CHURC1, CIAO2B, CIAPIN1, CIB1, CIC, CILP, CILP2, CINP, CIP2A, CIRBP, CISD1, CKAP4, CKAP5, CKB, CKM, CKMT1A, CKS1B, CLCN3, CLCN7, CLDN1, CLDN10, CLDN11, CLDN12, CLDN2, CLDN3, CLDN4, CLDN7, CLDN8, CLDND1, CLEC11A, CLEC12A, CLIC1, CLIC2, CLIC3, CLIC4, CLIC5, CLIC6, CLINT1, CLIP1, CLMP, CLN3, CLN6, CLNS1A, CLPP, CLPTM1, CLPTM1L
19. CLRN3, CLSTN2, CLSTN3, CLTA, CLTB, CLTC, CLTCL1, CLU, CLUH, CMAS, CMBL, CMC1, CMIP, CMPK1, CMTM4, CMTM6, CMTM7, CMTR1, CNBD2, CNBP, CNDP2, CNEP1R1, CNIH4, CNN2, CNN3, CNNM3, CNNM4, CNOT1, CNOT10, CNOT11, CNOT2, CNOT3, CNOT9, CNP, CNPY2, CNRIP1, CNTN1, CNTROB, COASY, COBLL1, COCH, COG1, COG2, COG3, COG4, COG5, COG7, COG8, COIL, COL10A1
20. COL12A1, COL14A1, COL15A1, COL16A1, COL18A1, COL19A1, COL1A1, COL21A1, COL22A1, COL24A1, COL26A1, COL4A2, COL4A5, COL4A6, COL5A1, COL5A2, COL6A1, COL6A2, COL6A3, COL7A1, COL8A1, COL9A1, COL9A3, COLEC10, COLGALT1, COMMD1, COMMD10, COMMD2, COMMD3, COMMD5, COMMD6, COMMD7, COMMD9, COMT, COPA, COPB1, COPB2, COPE, COPG2, COPS2, COPS3, COPS4, COPS5, COPS6, COPS7A, COPS7B, COPS8, COPZ1, COQ4, COQ6
21. COQ9, CORO1A, CORO1B, CORO1C, CORO6, COTL1, COX17, COX20, COX4I1, COX5A, COX5B, COX6B1, COX6C, COX7A2, COX7C, CP, CPA4, CPD, CPE, CPED1, CPLX2, CPM, CPNE1, CPNE2, CPNE3, CPNE7, CPNE8, CPOX, CPPED1, CPQ, CPS1, CPSF2, CPSF3, CPSF6, CPSF7, CPT1A, CPT2, CPTP, CPVL, CPZ, CRABP1, CRACDL, CRAMP1, CRAT, CRB3, CRCP, CREG1, CRIM1, CRIP1, CRIP2
22. CRISPLD1, CRK, CRKL, CRMP1, CRNKL1, CROCC, CRTAP, CRYAB, CRYBG1, CRYBG3, CRYL1, CRYM, CRYZ, CS, CSAD, CSDE1, CSE1L, CSF1, CSF2RA, CSK, CSNK1A1, CSNK1G1, CSNK1G3, CSNK2A1, CSNK2A2, CSNK2B, CSPG4, CSRP1, CSRP2, CST1, CST3, CST4, CST6, CSTA, CSTB, CSTF1, CSTF2, CSTF3, CT45A2, CT55, CTAG1B, CTBP2, CTCFL, CTDSP1, CTDSPL, CTH, CTHRC1, CTNNA1, CTNNA2, CTNNA3
23. CTNNAL1, CTNNB1, CTNNBIP1, CTNND1, CTNND2, CTPS1, CTR9, CTSA, CTSB, CTSC, CTSD, CTSF, CTSG, CTSH, CTSL, CTSS, CTSV, CTSZ, CTTN, CUL1, CUL2, CUL3, CUL4A, CUL9, CUTA, CWC22, CXADR, CXCL1, CXCL12, CXCL16, CXCL5, CXCL6, CXCR4, CYB561D2, CYB5A, CYB5B, CYB5R1, CYB5R2, CYB5R3, CYBB, CYBRD1, CYC1, CYCS, CYFIP1, CYFIP2, CYGB, CYP4F11, CYRIA, CYRIB, CYSRT1
24. CYSTM1, CYTL1, CZIB, DAAM1, DAAM2, DAB2, DAG1, DAGLB, DAP3, DAPP1, DARS1, DBN1, DBNL, DBT, DCAF1, DCAF16, DCAF6, DCAF7, DCBLD2, DCD, DCDC1, DCLK1, DCN, DCPS, DCT, DCTN1, DCTN2, DCTN3, DCTN4, DCTN5, DCTN6, DCTPP1, DCUN1D1, DCUN1D3, DCUN1D5, DCXR, DDAH1, DDAH2, DDB1, DDI2, DDOST, DDR1, DDR2, DDRGK1, DDT, DDX1, DDX17, DDX18, DDX19A, DDX19B
25. DDX20, DDX21, DDX23, DDX24, DDX25, DDX27, DDX28, DDX39A, DDX39B, DDX3X, DDX3Y, DDX42, DDX47, DDX49, DDX5, DDX50, DDX60, DECR1, DEF6, DEFA5, DEGS1, DEK, DENND10, DENND2D, DENND4A, DENR, DEPTOR, DERA, DERL1, DFFA, DGAT1, DGKA, DHCR7, DHFR, DHRS11, DHRS2, DHRS3, DHRS7, DHRS7B, DHX15, DHX16, DHX29, DHX32, DHX36, DHX57, DHX8, DHX9, DIAPH1, DIAPH2, DICER1
26. DIMT1, DIP2A, DIP2B, DIP2C, DIRAS1, DIRAS2, DIRAS3, DIS3, DISP2, DKC1, DLAT, DLD, DLG1, DLGAP4, DLL3, DLST, DMBT1, DNAAF5, DNAH10, DNAH2, DNAI2, DNAJA1, DNAJA2, DNAJA3, DNAJA4, DNAJB1, DNAJB11, DNAJB12, DNAJB4, DNAJB6, DNAJB9, DNAJC1, DNAJC11, DNAJC13, DNAJC16, DNAJC19, DNAJC2, DNAJC3, DNAJC5, DNAJC8, DNAJC9, DNASE1L1, DNER, DNLZ, DNM1, DNM1L, DNM2, DNM3, DNMT1, DNPH1
27. DNTTIP1, DOCK1, DOCK10, DOCK11, DOCK2, DOCK5, DOCK7, DOCK8, DOCK9, DOLPP1, DOP1B, DPCD, DPEP1, DPH5, DPM1, DPM3, DPP3, DPP4, DPP7, DPP9, DPY30, DPYSL2, DPYSL3, DPYSL4, DRAP1, DRG1, DRG2, DSC2, DSC3, DSCR4, DSG1, DSG2, DSP, DST, DSTN, DTD1, DTNB, DTX4, DTYMK, DUOX1, DUS3L, DUSP2, DUSP23, DUSP3, DUT, DYNC1H1, DYNC1I1, DYNC1I2, DYNC1LI1, DYNC1LI2
28. DYNLL2, DYNLRB1, DYNLT1, DYNLT3, DYSF, E2F2, E2F7, E2F8, EBF2, EBNA1BP2, EBP, ECE1, ECH1, ECHDC1, ECHDC3, ECHS1, ECI1, ECM1, ECM2, ECPAS, EDC3, EDF1, EDIL3, EEA1, EEF1A1, EEF1A2, EEF1B2, EEF1D, EEF1G, EEF2, EEIG1, EEPD1, EFEMP1, EFEMP2, EFHD1, EFHD2, EFL1, EFNB1, EFNB2, EFNB3, EFR3A, EFR3B, EFTUD2, EGFL7, EGFL8, EGFR, EHBP1, EHBP1L1, EHD1, EHD2
29. EHD3, EHD4, EI24, EIF1, EIF1AD, EIF2A, EIF2AK2, EIF2AK3, EIF2B1, EIF2B2, EIF2B3, EIF2B4, EIF2B5, EIF2S1, EIF2S2, EIF2S3, EIF3B, EIF3C, EIF3CL, EIF3D, EIF3E, EIF3F, EIF3G, EIF3H, EIF3I, EIF3J, EIF3K, EIF3L, EIF3M, EIF4A2, EIF4A3, EIF4B, EIF4E, EIF4E2, EIF4G1, EIF4G3, EIF4H, EIF5, EIF5A, EIF5B, EIPR1, ELAC2, ELANE, ELAPOR1, ELFN2, ELMO1, ELMO2, ELMO3, ELMOD2, ELOB
30. ELOVL1, ELP1, ELP3, EMB, EMC1, EMC2, EMC3, EMC4, EMC7, EMC8, EMD, EMG1, EMILIN1, EMILIN2, EML2, EML3, EML4, EMP3, EN2, ENAH, ENDOD1, ENG, ENO1, ENO2, ENO3, ENOPH1, ENPP1, ENPP3, ENPP4, ENTPD1, ENTPD2, ENTPD8, ENTR1, ENTREP3, ENY2, EPB41, EPB41L1, EPB41L2, EPB41L3, EPB41L4B, EPB41L5, EPCAM, EPDR1, EPG5, EPHA2, EPHA3, EPHA6, EPHA8, EPHB1, EPHB2
31. EPHB4, EPHX1, EPN1, EPPK1, EPRS1, EPS15, EPS15L1, EPS8, EPS8L1, EPS8L2, EPS8L3, ERAP1, ERAP2, ERBB2, ERBB4, ERBIN, ERC1, ERCC6L, EREG, ERG28, ERGIC1, ERGIC2, ERGIC3, ERH, ERICH5, ERLIN2, ERMP1, ERO1A, ERP29, ERP44, ERRFI1, ERVK-19, ERVV-2, ESAM, ESD, ESRP1, ESYT1, ETF1, ETFA, ETFB, ETFDH, ETHE1, ETNK1, EVA1A, EVA1B, EVI2B, EVL, EVPL, EWSR1, EXOC1
32. EXOC2, EXOC3, EXOC4, EXOC5, EXOC6B, EXOC7, EXOC8, EXOSC10, EXOSC2, EXOSC3, EXOSC4, EXOSC5, EXOSC6, EXOSC7, EXOSC8, EXOSC9, EXT1, EZR, F10, F11R, F13A1, F2R, F2RL1, F3, F5, F8A3, FAAH2, FABP3, FABP5, FADD, FAF1, FAF2, FAHD1, FAHD2A, FAM107B, FAM120A, FAM136A, FAM162A, FAM168A, FAM171A1, FAM177A1, FAM180A, FAM186A, FAM20C, FAM210A, FAM234A, FAM241B, FAM3B, FAM3C, FAM50A
33. FAM83B, FAM83C, FAM91A1, FAM98A, FAM98B, FANCI, FAP, FAR2, FARP1, FARP2, FARSA, FARSB, FAS, FASN, FAT1, FAT2, FAT3, FAT4, FAU, FBL, FBLN1, FBLN2, FBLN5, FBLN7, FBN1, FBN2, FBN3, FBP1, FBP2, FBXL12, FBXL20, FBXO2, FBXO6, FBXO7, FBXW11, FCAR, FCER1G, FCGBP, FCGR2A, FCHO1, FCHO2, FCRLA, FDFT1, FDPS, FEN1, FERMT2, FERMT3, FGA, FGB, FGF19
34. FGF2, FGFBP1, FGFBP2, FGFRL1, FGG, FGL1, FH, FHDC1, FHL3, FHOD1, FIBIN, FIBP, FICD, FIS1, FJX1, FKBP10, FKBP11, FKBP15, FKBP1A, FKBP2, FKBP3, FKBP4, FKBP5, FKBP9, FLAD1, FLII, FLNA, FLNB, FLNC, FLOT1, FLOT2, FLRT3, FLT1, FLT4, FLVCR1, FLVCR2, FMN1, FMNL1, FMNL2, FMNL3, FMR1, FN1, FN3KRP, FNTA, FOLR1, FOXN4, FRAS1, FRG1, FRK, FRMD6
35. FRMD8, FRRS1, FRS2, FRYL, FST, FSTL1, FTH1, FTL, FTO, FTSJ3, FUBP1, FUBP3, FUCA1, FUCA2, FUNDC1, FUOM, FUT3, FUT8, FXN, FXR1, FXR2, FXYD2, FXYD6, FXYD7, FYB1, FYN, FZD2, FZD7, G3BP1, G3BP2, G6PD, GAA, GABARAPL2, GABRQ, GAK, GAL, GAL3ST1, GALE, GALK1, GALK2, GALM, GALNS, GALNT1, GALNT10, GALNT14, GALNT2, GALNT3, GALNT7, GAMT, GAN
36. GAP43, GAPDHS, GAPVD1, GAR1, GARS1, GAS6, GATAD2A, GATD1, GBA1, GBA2, GBE1, GBP1, GBP2, GCA, GCC1, GCLC, GCLM, GCN1, GCNT3, GCSH, GDE1, GDF15, GDI1, GDI2, GDPD3, GDPD5, GEMIN2, GET3, GET4, GFM1, GFM2, GFPT1, GFPT2, GFRA1, GFUS, GGA1, GGA2, GGCT, GGCX, GGH, GGT1, GGT5, GHDC, GHITM, GID8, GIGYF2, GIMAP5, GINS1, GINS3, GINS4
37. GIPC1, GIT1, GIT2, GJA1, GJA5, GJB2, GJC1, GKAP1, GLA, GLCE, GLDC, GLG1, GLIPR1, GLIPR2, GLMN, GLO1, GLOD4, GLRX, GLRX5, GLS, GLT8D1, GLT8D2, GLTP, GLUD1, GM2A, GMDS, GMFB, GMFG, GMNN, GMPPA, GMPPB, GMPR, GMPS, GNA11, GNA13, GNA14, GNA15, GNAI1, GNAI2, GNAI3, GNAO1, GNAQ, GNAS, GNAT2, GNAT3, GNAZ, GNB1, GNB1L, GNB2, GNB4
38. GNE, GNG10, GNG2, GNG5, GNG7, GNGT2, GNL1, GNL3, GNPDA2, GNPNAT1, GNPTG, GNS, GOLGA2, GOLGA3, GOLGA4, GOLGA7, GOLGA7B, GOLIM4, GOLM2, GOLPH3, GOLPH3L, GOLT1B, GOPC, GORASP2, GOSR1, GOT1, GOT2, GP1BB, GP2, GPA33, GPC1, GPC2, GPC4, GPC6, GPD1, GPD1L, GPD2, GPHN, GPI, GPM6A, GPM6B, GPN1, GPN2, GPN3, GPNMB, GPR107, GPR119, GPR135, GPR180, GPR183
39. GPR39, GPR89B, GPRC5A, GPRC5C, GPRIN1, GPT2, GPX1, GPX2, GPX3, GPX4, GPX8, GRAP2, GRB2, GRB7, GREB1, GREB1L, GREM2, GRHPR, GRIK1, GRIK3, GRIN2A, GRK5, GRK6, GRPEL1, GRPR, GRSF1, GRTP1, GRWD1, GSDMD, GSDME, GSK3A, GSK3B, GSKIP, GSN, GSPT1, GSPT2, GSR, GSS, GSTA2, GSTK1, GSTM1, GSTM2, GSTM3, GSTM4, GSTO1, GSTP1, GSTT1, GSTT2B, GSTZ1, GTF2B
40. GTF2E2, GTF2I, GTF3C3, GTF3C4, GTF3C5, GUCD1, GUK1, GULP1, GYG1, GYPA, GYPC, GYS1, GZMB, H1-0, H1-10, H1-2, H1-4, H1-5, H1-9P, H2AC1, H2AC18, H2AC21, H2AC6, H2AX, H2AZ2, H2BC1, H2BC12, H2BC13, H2BC21, H2BC26, H2BC7, H2BC9, H3-3A, H3C11, H3C15, H4C4, HABP2, HACD3, HADH, HADHA, HAGH, HAPLN1, HAPLN3, HARS1, HAS2, HAUS1, HAUS2, HAUS6, HAUS7, HAUS8
41. HAVCR1, HBA2, HBB, HBD, HBE1, HBG1, HBG2, HBS1L, HBZ, HCAR1, HCFC1, HCK, HCLS1, HDAC1, HDAC2, HDAC6, HDDC2, HDGF, HDGFL1, HDHD2, HDHD5, HEATR3, HEATR5A, HEATR5B, HEATR6, HEBP1, HEBP2, HECTD1, HECTD3, HELZ2, HEPH, HERC2, HERC4, HERC5, HEXB, HEXIM1, HGD, HGH1, HGS, HHIP, HIBADH, HIBCH, HIC2, HID1, HIF1AN, HIGD1A, HIKESHI, HINT2, HINT3, HIP1R
42. HK1, HK2, HKDC1, HLA-A, HLA-B, HLA-C, HLA-DPB1, HLA-DRA, HLA-DRB1, HLA-DRB3, HLA-DRB4, HLA-E, HLA-F, HLA-G, HM13, HMBS, HMCES, HMCN2, HMGA1, HMGB1, HMGB2, HMGB3, HMGCL, HMOX1, HMOX2, HNRNPA0, HNRNPA1L2, HNRNPA2B1, HNRNPA3, HNRNPAB, HNRNPC, HNRNPD, HNRNPDL, HNRNPF, HNRNPH1, HNRNPH2, HNRNPH3, HNRNPK, HNRNPL, HNRNPM, HNRNPR, HNRNPU, HNRNPUL2, HOMER1, HOMER3, HOOK3, HP, HP1BP3, HPCAL1, HPGD
43. HPRT1, HRAS, HRG, HRNR, HS3ST1, HS3ST3B1, HSD17B11, HSD17B2, HSD17B4, HSD17B7, HSD17B8, HSD3B7, HSDL2, HSF2BP, HSP90AA4P, HSP90AB1, HSP90AB2P, HSP90B1, HSPA12A, HSPA13, HSPA14, HSPA1A, HSPA1L, HSPA4L, HSPA5, HSPA6, HSPA8, HSPA9, HSPB1, HSPB6, HSPB7, HSPBP1, HSPD1, HSPE1, HSPG2, HSPH1, HTATIP2, HTATSF1, HTRA1, HTRA2, HTT, HUS1, HUWE1, HVCN1, HYAL1, HYAL2, HYCC1, HYOU1, HYPK, IARS1
44. IARS2, ICAM1, ICAM2, ICAM3, ICAM5, IDE, IDH1, IDH2, IDH3A, IDH3B, IDI1, IER3IP1, IFI16, IFI30, IFI35, IFI44, IFI44L, IFIT2, IFIT3, IFIT5, IFITM1, IFITM2, IFITM3, IFNGR1, IFT20, IFT22, IFT25, IFT27, IFT46, IFT57, IGBP1, IGF1R, IGF2, IGF2BP1, IGF2BP2, IGF2BP3, IGF2R, IGFALS, IGFBP2, IGFBP3, IGFBP4, IGFBP5, IGFBP6, IGFBP7, IGHA1, IGHV1-69, IGHV3-23, IGKV3-20, IGSF10, IGSF3
45. IK, IKBIP, IKBKB, IKBKG, IKZF3, IL10RB, IL13RA1, IL13RA2, IL17RA, IL18, IL1RAP, IL1RAPL1, IL33, IL4I1, IL4R, IL6R, IL7R, ILF2, ILK, ILKAP, ILVBL, IMMT, IMP3, IMPA1, IMPA2, IMPDH1, IMPDH2, INAVA, INCENP, INHBA, INHBB, INHBE, INPP1, INPP5D, INPPL1, INSR, INTS2, INTS4, INTS5, INTS9, IPO11, IPO13, IPO4, IPO5, IPO7, IPO8, IQGAP1, IQGAP2, IRAK1, IREB2
46. IRF2BP2, IRF3, IRF5, IRGQ, IRS2, ISG20, ISOC1, ISOC2, IST1, ISYNA1, ITCH, ITFG1, ITGA1, ITGA11, ITGA2, ITGA2B, ITGA3, ITGA4, ITGA6, ITGA7, ITGA8, ITGAL, ITGAM, ITGAV, ITGB1, ITGB1BP1, ITGB2, ITGB3, ITGB3BP, ITGB7, ITGB8, ITIH2, ITIH5, ITIH6, ITM2A, ITM2B, ITM2C, ITPK1, ITPR1, ITPR2, ITPR3, ITPRID1, ITSN1, JAG1, JAGN1, JAK1, JAK2, JAK3, JAM3, JCHAIN
47. JPT1, JPT2, JUNB, JUP, KANK1, KANK2, KARS1, KATNA1, KATNAL1, KATNAL2, KBTBD4, KCMF1, KCNAB2, KCNE1, KCNH4, KCNH8, KCNQ1, KCT2, KCTD12, KCTD14, KCTD5, KCTD6, KDELR2, KDF1, KDM1A, KDM3A, KDM7A, KDR, KDSR, KEAP1, KGD4, KHDRBS1, KHSRP, KIAA0040, KIAA0319, KIAA0319L, KIAA0586, KIAA1549L, KIAA2013, KIDINS220, KIF11, KIF13A, KIF15, KIF18A, KIF20A, KIF20B, KIF23, KIF2A, KIF3A, KIF3B
48. KIF4A, KIF4B, KIF5B, KIFAP3, KIFBP, KIFC3, KIR3DL2, KIRREL1, KIT, KIZ, KLC1, KLC2, KLC4, KLHL28, KLK10, KLK6, KLRG2, KNTC1, KPLCE, KPNA1, KPNA2, KPNA3, KPNA4, KPNA6, KPNB1, KPRP, KRAS, KRIT1, KRT1, KRT13, KRT18, KRT19, KRT2, KRT3, KRT6B, KRT76, KRT78, KRT87P, KRT9, KRTAP10-9, KRTAP13-2, KRTAP26-1, KRTAP3-3, KRTCAP2, KRTCAP3, KTN1, KYAT3, KYNU, L1CAM, LACTB
49. LACTB2, LAD1, LAGE3, LAIR1, LAMA1, LAMA2, LAMA3, LAMA4, LAMB1, LAMB2, LAMB3, LAMC1, LAMC2, LAMP1, LAMTOR1, LAMTOR2, LAMTOR3, LAMTOR4, LAMTOR5, LANCL2, LAP3, LAPTM4A, LAPTM4B, LAPTM5, LARGE1, LARP1, LARP7, LARS1, LASP1, LAT, LAYN, LBP, LBR, LCA5L, LCAT, LCK, LCLAT1, LCMT1, LCN1, LCN1P1, LCN2, LCP1, LDHA, LDHB, LDLRAP1, LEFTY1, LEMD2, LEPROT, LEPROTL1, LETM1
50. LFNG, LGALS1, LGALS12, LGALS3, LGALS3BP, LGALS4, LGALS8, LGALS9, LGALSL, LGI2, LGMN, LGR4, LHFPL2, LHPP, LIG1, LILRA6, LIMA1, LIMD2, LIMS1, LIN7C, LINC00587, LIPA, LIPE, LIPG, LIPH, LIPM, LLGL1, LLGL2, LMAN1, LMAN2L, LMBRD1, LMF2, LMNA, LMNB1, LMNB2, LMO7, LMOD1, LNPEP, LNPK, LONP1, LOX, LOXL1, LOXL2, LOXL4, LPAR1, LPAR2, LPCAT1, LPCAT2, LPCAT3, LPIN2
51. LPL, LPP, LRATD2, LRBA, LRCH1, LRCH4, LRFN1, LRP1, LRP10, LRP2, LRP4, LRP5, LRP8, LRPPRC, LRR1, LRRC1, LRRC19, LRRC20, LRRC32, LRRC40, LRRC47, LRRC57, LRRC59, LRRC8C, LRRC8D, LRRC8E, LRRC9, LRRD1, LRRFIP1, LRRFIP2, LRRN4, LRSAM1, LSAMP, LSM1, LSM12, LSM14A, LSM14B, LSM2, LSM3, LSM4, LSM5, LSM6, LSM7, LSR, LTA4H, LTBP1, LTBP2, LTBP3, LTBP4, LTBR
52. LTF, LTN1, LUC7L2, LUC7L3, LUM, LURAP1L, LY6D, LY6E, LYAR, LYN, LYNX1, LYPD1, LYPD2, LYPD3, LYPLA1, LYPLA2, LYPLAL1, LYRM4, LYZ, LZIC, LZTFL1, LZTS1, M6PR, MACF1, MACROD1, MACROH2A1, MAD2L1BP, MAEA, MAFF, MAGEA10, MAGEA11, MAGEA4, MAGEB2, MAGEB5, MAGEC1, MAGEC2, MAGED2, MAGEE1, MAGI1, MAGOH, MAGOHB, MAGT1, MAIP1, MAK16, MAL2, MAMDC2, MAN1A1, MAN1A2, MAN1B1, MAN2B1
53. MANF, MAP1B, MAP1LC3A, MAP1LC3B, MAP1LC3B2, MAP1S, MAP2K1, MAP2K2, MAP2K3, MAP2K4, MAP3K20, MAP3K6, MAP4, MAP4K3, MAP4K4, MAP4K5, MAP7, MAP7D2, MAPK1, MAPK10, MAPK13, MAPK14, MAPK15, MAPK1IP1L, MAPK3, MAPKAP1, MAPKAPK3, MAPKAPK5, MAPKBP1, MAPRE1, MAPRE2, MARCKS, MARCKSL1, MARK2, MARK3, MARK4, MARVELD1, MARVELD2, MARVELD3, MASP1, MAT1A, MAT2A, MAT2B, MATN2, MATN3, MATR3, MAVS, MB, MBD2, MBD3
54. MBLAC2, MBNL1, MBOAT2, MBOAT7, MBP, MBTPS1, MCAM, MCCC2, MCF2L2, MCFD2, MCM2, MCM3, MCM4, MCM5, MCM7, MCRIP2, MCU, MDC1, MDH2, MDK, MDN1, ME1, ME2, MEAK7, MED10, MED11, MED13, MED18, MED20, MED21, MED22, MED23, MED24, MED31, MED4, MED8, MEGF9, MELTF, MEMO1, MEPCE, MERTK, MESD, MEST, MET, METAP2, METTL1, METTL13, MFAP5, MFF, MFGE8
55. MFSD1, MFSD10, MFSD14B, MFSD6, MGAM, MGAT1, MGAT5, MGLL, MGME1, MGMT, MGP, MGRN1, MGST3, MIA, MIA3, MICAL1, MICAL3, MICALL1, MICB, MICOS10, MICOS13, MICU2, MID1, MIDN, MIEN1, MIF, MINPP1, MIOS, MITD1, MIX23, MKI67, MLEC, MLF2, MLKL, MLLT11, MLPH, MMAA, MMAB, MME, MMGT1, MMP1, MMP11, MMP13, MMP14, MMP15, MMP19, MMP28, MMP7, MMS19, MNDA